Network: PML-RARA fusion to transcriptional activtion
KEGG network element N00109, Homo sapiens
Type: Variant

Definition
PML-RARA => (JUP,CCNA1)

Steps
Step 1: PML-RARA (PML*) induces expression of (JUP,CCNA1).

Variants
* 5371v1 (PML-RARA)  PML-RARA fusion

Genes
* PML; promyelocytic leukemia (GeneID 5371)
* JUP; junction plakoglobin (GeneID 3728)
* CCNA1; cyclin A1 (GeneID 8900)

Network maps
* Acute myeloid leukemia (nt06275)
* Transcription (cancer) (nt06240)

Pathways
* Acute myeloid leukemia (hsa05221)

Diseases
* Acute myeloid leukemia (H00003)

References
* Muller-Tidow C et al. Translocation products in acute myeloid leukemia activate the Wnt signaling pathway in hematopoietic cells. Mol Cell Biol 24:2890-904 (2004) doi:10.1128/MCB.24.7.2890-2904.2004
* Muller C et al. The aberrant fusion proteins PML-RAR alpha and PLZF-RAR alpha contribute to the overexpression of cyclin A1 in acute promyelocytic leukemia. Blood 96:3894-9 (2000)
* Alcalay M et al. Common themes in the pathogenesis of acute myeloid leukemia. Oncogene 20:5680-94 (2001) doi:10.1038/sj.onc.1204642
